Compound: 8-Hydroxybergapten
KEGG compound C22445

## Properties
Formula: C12H8O5
Exact mass: 232.0372
Mol weight: 232.19

## Reactions
5,8-Dihydroxypsoralen <=> 8-Hydroxybergapten (R12889)
Bergapten <=> 8-Hydroxybergapten (R12891)
8-Hydroxybergapten <=> Isopimpinellin (R12892)

## Pathways
Biosynthesis of various plant secondary metabolites (map00999)

## Cross-references
CAS: 1603-47-0
PubChem: 497619804
